UFL1 negatively regulates T-cell activation by mediating ufmylation of PDCD1/PD-1 (Human).
GO-CAM causal activity model. Organism: Homo sapiens.

Activities:
1. receptor ligand activity, enabled by CD274 [direct assay: PMID 28813417]
   input: PDCD1 [PMID 28813417]
   occurs in: plasma membrane [PMID 28813410]
   part of: negative regulation of T cell mediated immune response to tumor cell (part of negative regulation of CD8-positive, alpha-beta T cell activation) [PMID 28813417]
   provides input for step 7 (PDCD1 transmembrane signaling receptor activity) [direct assay: PMID 28813417]
2. AMP-activated protein kinase activity, enabled by PRKAA1 [direct assay: PMID 38377992]
   input: UFL1 [PMID 38377992]
   part of: positive regulation of T cell mediated immune response to tumor cell (part of positive regulation of T cell activation) [PMID 38377992]
   provides input for step 3 (YWHAG protein sequestering activity) [direct assay: PMID 38377992]
3. protein sequestering activity, enabled by YWHAG [direct assay: PMID 38377992]
   input: UFL1 [PMID 38377992]
   part of: positive regulation of T cell mediated immune response to tumor cell (part of positive regulation of T cell activation) [PMID 38377992]
   removes input for (-) step 4 (UFL1 UFM1 ligase activity) [direct assay: PMID 38377992]
4. UFM1 ligase activity, enabled by UFL1 [direct assay: PMID 38377992]
   input: PDCD1 [PMID 38377992]
   part of: protein stabilization (part of negative regulation of T cell mediated immune response to tumor cell (part of negative regulation of T cell activation)) [PMID 38377992]
   removes input for (-) step 6 (KLHL22 ubiquitin-like ligase-substrate adaptor activity) [direct assay: PMID 38377992]; step 5 (FBXO38 ubiquitin-like ligase-substrate adaptor activity) [direct assay: PMID 38377992]
5. ubiquitin-like ligase-substrate adaptor activity, enabled by FBXO38 [direct assay: PMID 30487606]
   part of: SCF-dependent proteasomal ubiquitin-dependent protein catabolic process (part of positive regulation of T cell mediated immune response to tumor cell (part of positive regulation of T cell activation)) [PMID 30487606]
   indirectly negatively regulates (-) step 7 (PDCD1 transmembrane signaling receptor activity) [direct assay: PMID 30487606]
6. ubiquitin-like ligase-substrate adaptor activity, enabled by KLHL22 [direct assay: PMID 33109719]
   input: PDCD1 [PMID 33109719]
   part of: proteasome-mediated ubiquitin-dependent protein catabolic process (part of positive regulation of T cell mediated immune response to tumor cell (part of positive regulation of T cell activation)) [PMID 33109719]
   indirectly negatively regulates (-) step 7 (PDCD1 transmembrane signaling receptor activity) [direct assay: PMID 33109719]
7. transmembrane signaling receptor activity, enabled by PDCD1 [direct assay: PMID 38377992]
   occurs in: plasma membrane [PMID 30487606]
   part of: negative regulation of T cell mediated immune response to tumor cell (part of negative regulation of T cell activation) [PMID 38377992]

Gene products: CD274, FBXO38, KLHL22, PDCD1, PRKAA1, UFL1, YWHAG